SynGO synapse annotation of Rps24
GO-CAM causal activity model. Organism: Mus musculus.
Rationale: 14/5/2018 Pim rule: NAS_CPLX_1 rationale: Polyribosomes are present in dendritic spines (PMID:12165474, electron microscopy). RS24 is a generally accepted constituent of the ribosome. No functions of RS24 are known independent from the ribosomal complex. Inference to term 'ribosome (GO:0005840)' part_of 'postsynapse (GO:0098794)' is trivial. C_ref CC: PMID:12165474 (dendritic spine head) P_inf CC: SynGO ID #3210 P_inf CC additional: - Distler et al.(2014), PMID:25211037, Table S1, prep:synapse Complex membership: RS24 protein is a fixed member of the 40S ribosomal subunit complex. - Shown in crystal structure (PMID:28138070, see Fig.1, name: es24) - GO annotations to 'structural constituent of ribosome' (ISO and IEA). Experimental description: "In-depth protein profiling of the postsynaptic density from mouse hippocampus using data-independent acquisition proteomics."

Annotated activities:
1. activity of Rps24 [author statement without traceable support: PMID 25211037]
   occurs in: ribosome (part of postsynapse) [PMID 25211037]

Gene products: Rps24